Organism: Homo sapiens
Source: scConnect, family

Members (3):
1. SPNS1, SPNS2, SPNS3

Category: SLC63 Sphingosine phosphate transporters